MNXR117083: RXN-11669.c

Reaction: CO2 + tridecan-2-one = 3-oxotetradecanoic acid
Mass and charge balanced.
EC numbers: 4.1.1.-; 4.1.1.56 (3-oxolaurate decarboxylase)

The same reaction in each source database:
- MetaCyc RXN-11669: 3-oxo-myristate + H+ => 2-tridecanone + CO2
- ModelSEED rxn22039 (RXN-11669.c): H+ + 3-oxo-myristate = CO2 + 2-tridecanone
